rolofylline
organism not stated, Comparative Toxicogenomics Database, MeSH C073525

Rolofylline results in decreased activity of protein:
- ADORA1 (PMID 11231000)

Interactions in context:
- rolofylline binds to and results in increased activity of ADORA1 protein (PMID 7967229)
